RPTOR (Homo sapiens): relations recorded in Comparative Toxicogenomics Database
Pathway Commons computed the links between genes from records about chemicals. Many just mean that two genes share a chemical or a treatment in the cited papers.

RPTOR changes the state of MAPK1 [PMID 18776922]; MAPK3 [PMID 18776922]; RPS6KB1 [PMID 1496022, 9271440, 9465032, 10567431, 11914378, 12604610 and 3 more].
RPTOR controls expression of MAP1LC3A [PMID 21742779]; PTEN [PMID 18776922].
RPTOR has its expression controlled by INS [PMID 28628672].
RPTOR has its state changed by PPIF [PMID 31874198]; PRKAA1 [PMID 18220336, 18439900, 18669648, 18722121, 19276368, 19369195 and 49 more]; STK11.
RPTOR is affected by (-)-epigallocatechin 3-gallate [PMID 22079256]; (S)-naringenin [PMID 27838343]; 1,1'-azobis(N,N-dimethylformamide) [PMID 16183647]; 1,4-phenylenediamine [PMID 26784575]; 2,2',4,4'-Tetrabromodiphenyl ether [PMID 31675489]; 2,4,6-tribromophenol [PMID 31675489]; 2,4-dibromophenyl 2,4,6-tribromophenyl ether [PMID 31675489]; 2-palmitoylglycerol [PMID 37199045]; 3,3',5,5'-tetrabromobisphenol A [PMID 31675489]; 3-isobutyl-1-methyl-7H-xanthine [PMID 28628672]; 4,4'-sulfonyldiphenol [PMID 28628672, 31601247]; Aflatoxin B2 alpha [PMID 30157460]; Arsenic [PMID 25304211]; Ca ++ [PMID 23680031]; Copper [PMID 30911355]; FR900359 [PMID 37730182]; Glyphosate [PMID 31295307]; L-ascorbic acid 2-phosphate [PMID 23111315]; N-benzyloxycarbonyl-L-leucyl-L-leucyl-L-leucinal [PMID 25897075]; Resveratrol [PMID 23680031]; acrolein [PMID 32699268]; aflatoxin B1 [PMID 22100608, 30157460]; alpha-pinene [PMID 32699268]; benzo[a]pyrene [PMID 21632981, 22316170, 26238291, 30157460, 32234424]; benzo[a]pyrene diol epoxide I [PMID 26238291].
RPTOR is affected by benzo[e]pyrene [PMID 30157460]; bisphenol A [PMID 31601247, 31675489]; butanal [PMID 26079696]; caffeine [PMID 35688186]; chelator [PMID 30911355]; cisplatin [PMID 27392435, 27594783]; copper(II) sulfate [PMID 19549813]; coumarin [PMID 35688186]; decabromodiphenyl ether [PMID 31675489]; dexamethasone [PMID 23111315, 28628672]; dicrotophos [PMID 28302478]; dimercaprol [PMID 16183647]; disodium selenite [PMID 18175754]; dorsomorphin [PMID 23680031]; fulvestrant [PMID 31601247]; glycerol 2-phosphate [PMID 23111315]; indometacin [PMID 28628672]; ivermectin [PMID 32959892]; lead(0) [PMID 31874198]; menadione [PMID 20044591]; methapyrilene [PMID 30157460]; orotic acid [PMID 22863860]; ozone [PMID 32699268]; pevonedistat [PMID 25897075]; phenylarsine oxide [PMID 16183647].
RPTOR is affected by pioglitazone [PMID 26643070]; potassium chromate [PMID 22079256]; progesterone [PMID 23541542]; sirolimus [PMID 18776922, 19505958, 22863860]; sodium arsenite [PMID 34032870]; tetrathiomolybdate(2-) [PMID 37290678]; valproic acid [PMID 28853863, 29154799, 29201983]; volatile organic compound [PMID 32699268]; zoledronic acid [PMID 20977926, 28871336].
RPTOR is in a complex with MLST8 [PMID 12718876, 14681455, 15268862, 15467718, 15718470, 17041623 and 12 more]; MTOR [PMID 12150925, 12150926, 12718876, 14681455, 15268862, 15467718 and 14 more].